Hepatitis C virus core protein: Not just a nucleocapsid building block, but an immunity and inflammation modulator
Hepatitis C virus core protein: Not just a nucleocapsid building block, but an immunity and inflammation modulator. Hemalatha Mani, et al. Tzu Chi Med J. 2022 Apr-Jun;34(2):139-147. PMC9020238, F2

Hepatitis C virus core protein related TLRs and downstream pathways involved in innate immunity. Hepatitis C virus core protein is found to interact with TLR2 and stimulate TLR2 signaling pathway. Hepatitis C virus core protein interact with TLR2 in TLR1/TLR2 and TLR2/TLR4 heterodimers. The core protein is also found to induce homo- and cross-tolerance effects on TLR2 and TLR4. NFκB: Nuclear factor κ B; IFN-γ: Interferon γ; APCs: Antigen-presenting cells; TGF-β: Transforming growth factor β; IRF: Interferon regulatory factor; IRAK: Interleukin-1 receptor-associated kinase; TRAF: TNF receptor-associated factor protein; TRAM: Translocating chain-associating membrane protein

Possible Homo sapiens genes, matched automatically to the figure's text: TLR1, TLR2, APCS, MYD88, TRAF6
